# Separase-Securin complex
Organism: Homo sapiens
Complex Portal accession: CPX-12385
Also called: Separin-Securin complex
Assembly: Heterodimer

Regulates the metaphase-to-anaphase transition during cell cycle progression, playing a role in control of the metaphase-anaphase transition and anaphase onset. Complex formation both activates and inhibits the protease activity of separase/ESPL1 which is responsible for cleaving the RAD21 (O60216) subunit of the cohesin ring that holds sister chromatids together during mitosis. Securin/PTTG1 appears to ensure that separase adopts its proper fold required for proteolytic activity and also promotes subcellular localization of separase to the nucleus. Securin is degraded via ubiquitylation by the anaphase-promoting complex enabling separase to become fully active.

Gene Ontology: maintenance of meiotic sister chromatid cohesion (GO:0034090); maintenance of mitotic sister chromatid cohesion (GO:0034088); separase-securin complex (GO:1990520)

Components:
1. PTTG1 (Securin, UniProt O95997), 1 copy
2. ESPL1 (Separin, UniProt Q14674), 1 copy

EC: 3.4.22.49
Reactome: R-HSA-2467796
PDB structures: 7NJ1
EMDB maps: EMD-12369
hu.MAP: huMAP3_04546.1
Evidence: physical interaction evidence used in manual assertion (ECO:0000353); intact:EBI-27067617
References: PMID 34290405